Summary of pathogenetic mechanisms of diabetic neuropathy
Mechanism of diabetic neuropathy: Where are we now and where to go?. Soroku Yagihashi, et al. J Diabetes Investig. 2011 Jan 24;2(1):18-32. PMC4008011, Figure 8

Summary of pathogenetic mechanisms of diabetic neuropathy. Long‐term hyperglycemia causes downstream metabolic cascades of polyol pathway hyperactivity, advanced glycation end‐products (AGE)/receptor for AGE (RAGE) reactions and increased reactive oxygen species (ROS). They compromise both endoneurial microvessels and neural tissues themselves through activation of poly‐ADP‐ribose polymerase (PARP), alterations of protein kinase C (PKC) and an increase in mitogen‐activated protein kinase (MAPK), as well as activation of nuclear factor‐(NF)‐κB, resulting in functional and structural changes of peripheral neuropathy. Metabolic aberrations in the nerve elicit pro‐inflammatory reactions, inducing release of cytokines, suppression of neurotrophins and migration of macrophages, and promote the development of neuropathy. Recently, cellular factors derived from the bone marrow were found to produce chimeric cells in peripheral nerves of diabetic animals to elicit nerve injury. There is also the possibility that other cellular components from the bone marrow have an influence on the nerve pathology in diabetes. In addition, ischemia/reperfusion might also accelerate nerve injury, in part mediated by inflammatory reactions. Risk factors represented by hypertension, hyperlipidemia, smoking and insulin resistance are also important contributors to the development of neuropathy.

Automatic matches of the figure's words to Homo sapiens gene names (unchecked): PRKCQ, MAPK14, PRKCI, PRKCA, MAPK12, MAPK13, PRKD3, PRKCG, PRKCH, MAPK10, NFKB1, PRKCZ, PRKCD, MAPK8, MAPK9, PRKCE, PRKCB, MAPK3, MAPK11, MAPK1, AGER
